Benzo(a)pyrene
Neocaridina davidi, Comparative Toxicogenomics Database, MeSH D001564

Benzo(a)pyrene binds to protein:
- ECR (PMID 31549662)
